ARID4A (Homo sapiens): relations recorded in PhosphoSitePlus

ARID4A has its phosphorylation controlled by CDK2 [PMID 20068231, 20164059, 20363803, 20686112, 21148318, 21406692 and 13 more].